# KSHV vIL6 to IL6R signaling
KEGG network element N01267, Homo sapiens
Type: Pathogen

## Definition
vIL6 -> (IL6R+IL6ST)

## Steps
Step 1: vIL6 activates (IL6R+IL6ST).

## Perturbants
- K21670 (vIL6)  vIL6; KSHV interleukin 6

## Genes
- IL6R; interleukin 6 receptor (GeneID 3570)
- IL6ST; interleukin 6 signal transducer (GeneID 3572)

## Network maps
- Cytokine-cytokine receptor interaction (viruses) (nt06150)

## Pathways
- Viral protein interaction with cytokine and cytokine receptor (hsa04061)

## Diseases
- Kaposi sarcoma (H00041)

## References
- Li H et al. Detection of direct binding of human herpesvirus 8-encoded interleukin-6 (vIL-6) to both gp130 and IL-6 receptor (IL-6R) and identification of amino acid residues of vIL-6 important for IL-6R-dependent and -independent signaling. J Virol 75:3325-34 (2001) doi:10.1128/JVI.75.7.3325-3334.2001
